# SPARC-THBS1 complex

Organism: Homo sapiens
Source: CORUM
Cell line: platelets
Purification: enzyme linked immunosorbent assay
Reference: PMID 3402455

Formation of the thrombospondin-osteonectin (SPARC-THBS1) complex is calcium-dependent (PMID: 3402455). Complex formation plays a role in the secretion-dependent phase of the platelet aggregation process (PMID: 1796754). Since the authors did not specify thrombospondin, we used isoform THBS1.

Subunits (2):
- SPARC (secreted protein acidic and cysteine rich): SPARC; 1 copies
- THBS1 (thrombospondin 1): Thrombospondin-1; 1 copies

Synonyms: Thrombospondin-osteonectin complex
Functions: platelet aggregation
